Carbonyl sulfide (cpd04536) in ModelSEED biochemistry

formula COS, charge 0, mass 60.0; SMILES O=C=S; InChIKey JJWKPURADFRFRB-UHFFFAOYSA-N

Synonyms: C(O)S; COS; O=C=S; carbon oxide sulfide; carbonyl sulphide; oxidosulfidocarbon

KEGG C07331; MetaCyc CARBONYL-SULFIDE; ChEBI 16573

Formed in:
- NADH + O2 + 2 H+ + Carbon disulfide => H2O + NAD + H2S + Carbonyl sulfide (rxn24741)
- H2O + carbon chlorosulfide <=> 2 H+ + 2 Cl- + Carbonyl sulfide (rxn24896)
- 2 NADH + O2 + H+ + Carbon disulfide => H2O + 2 NAD + H2S + Carbonyl sulfide (rxn47309)
Consumed in:
- NH3 + Carbonyl sulfide => H2O + 2 H+ + Thiocyanate (rxn04031, EC 3.5.5.8)
- H2O + Carbonyl sulfide => CO2 + H+ + H2S (rxn23755, EC 3.13.1.7)
- H+ + H2S + Carbonyl sulfide => H2O + Carbon disulfide (rxn23777, EC 4.4.1.27)
- H2O + Carbonyl sulfide <=> H+ + monothiocarbonate (rxn40760)
- NH3 + Carbonyl sulfide => H2O + 2 H+ + isothiocyanate (rxn49414)